Reaction: Acetyl-CoA + Gentamicin C1a <-> Coenzyme A + N3'-Acetylgentamicin C1a (SABIO-RK)
MetaNetX Reaction: MNXR129826

Escherichia coli: gentamicin 3'-N-acetyltransferase (EC 2.3.1.60). Source: Substrate specificity and structure-activity relationships of gentamicin acetyltransferase I. The dependence of antibiotic resistance (PMID 681328).
  - Gentamicin C1a + Acetyl-CoA => N3'-Acetylgentamicin C1a + Coenzyme A; rate law Michaelis-Menten; pH 7.8, 25 °C; kcat/Km(Gentamicin C1a) 1.2e+07 ± 1e+06 M^-1 s^-1, concentration(Acetyl-CoA) 6e-05 M, Km(Gentamicin C1a) 2.3e-07 ± 3e-08 M, Vmax 5e-05 ± 2.5e-06 katal g^-1
Escherichia coli: gentamicin 3'-N-acetyltransferase (EC 2.3.1.60). Source: Purification and properties of gentamicin acetyltransferase I (PMID 764855).
  - Acetyl-CoA + Gentamicin C1a => N3'-Acetylgentamicin C1a + Coenzyme A; rate law Michaelis-Menten; pH 7.8, 25 °C; Km(Gentamicin C1a) 5e-07 ± 3e-07 M, concentration(Gentamicin C1a) 0 to 2.5e-05 M, Vmax 5.667e-05 ± 3.333e-06 mol s^-1 g^-1, concentration(Acetyl-CoA) 0.000133 M, kcat 3.567 s^-1
  - Gentamicin C1a + Acetyl-CoA => Coenzyme A + N3'-Acetylgentamicin C1a; rate law Uncompetitive substrate inhibition; pH 7.8, 25 °C; Ki(Gentamicin C1a) 0.00016 ± 2.9e-05 M, concentration(Gentamicin C1a) 2.5e-05 M, Km(Gentamicin C1a) 3e-07 ± 2e-07 M
  - Acetyl-CoA + Gentamicin C1a => Coenzyme A + N3'-Acetylgentamicin C1a; rate law Michaelis-Menten; pH 7.8, 25 °C; concentration(Acetyl-CoA) 0 to 0.000133 M, concentration(Gentamicin C1a) 2.5e-05 M, Km(Acetyl-CoA) 3.9e-06 ± 2e-07 M
  - Gentamicin C1a + Acetyl-CoA => N3'-Acetylgentamicin C1a + Coenzyme A; rate law Uncompetitive substrate inhibition; pH 7.8, 25 °C; Km(Gentamicin C1a) 5e-07 ± 3e-07 M, concentration(Gentamicin C1a) 2.5e-05 M, Ki(Gentamicin C1a) 0.000382 ± 0.00013 M, Vmax 5.667e-05 ± 3.333e-06 mol s^-1 g^-1